# Non-structural protein 10
Type: protein
Organism: Severe acute respiratory syndrome-related coronavirus
Identifier: P0C6X7-PRO_0000037317
Protein name: Replicase polyprotein 1ab

Targets:
Non-structural protein 10 (Replicase polyprotein 1ab, Severe acute respiratory syndrome-related coronavirus) down-regulates the activity of MT-CO2 by binding. PMID 16157265
Non-structural protein 10 (Replicase polyprotein 1ab, Severe acute respiratory syndrome-related coronavirus) down-regulates the activity of MT-ND4L by binding. PMID 16157265
Non-structural protein 10 (Replicase polyprotein 1ab, Severe acute respiratory syndrome-related coronavirus) acts, with unknown effect, on IFTAP by binding. PMID 18433331